MNXR172837: 4-hydroxy-tetrahydrodipicolinate reductase

Reaction: NHDP + (S)-2,3,4,5-tetrahydrodipicolinate = NHDPH + (S)-2,3-dihydrodipicolinate
Not balanced or not checked.
Compounds:
- NHDP (MNXM163867; sabiorkM:20973)
- (S)-2,3,4,5-tetrahydrodipicolinate (MNXM480; chebi:16845), C7H7NO4, charge -2, SMILES O=C([O-])C1=N[C@H](C(=O)[O-])CCC1
- NHDPH (MNXM163868; sabiorkM:20974), C21H26N7Na4O17P3, charge 0, SMILES N=C([O-])C1=CN([C@@H]2O[C@H](COP(=O)([O-])OP(=O)(O)OC[C@H]3O[C@@H](N4C=NC5=C(N)N=CN=C54)[C@H](OP(=O)([O-])[O-])[C@@H]3O)[C@@H](O)[C@H]2O)C=CC1.[Na+].[Na+].[Na+].[Na+]
- (S)-2,3-dihydrodipicolinate (MNXM807; chebi:30620), C7H5NO4, charge -2, SMILES O=C([O-])C1=N[C@H](C(=O)[O-])CC=C1
EC numbers: 1.17.1.8 (4-hydroxy-tetrahydrodipicolinate reductase)

The same reaction in each source database:
- SABIO-RK 15053: H+ + L-2,3-Dihydrodipicolinate + NHDPH = 2,3,4,5-Tetrahydrodipicolinate + NHDP+
